Curated chemical-gene interactions, Comparative Toxicogenomics Database
Organism: Sparus aurata

Effects on cell and tissue processes:
- [bisphenol A affects regulation of glycogen metabolic process] which results in decreased abundance of the compound, in Liver (PMID 29933238)
- [diisononyl phthalate affects regulation of glycogen metabolic process] which results in decreased abundance of the compound, in Liver (PMID 29933238)

Compound: Glycogen (MeSH D006003)
